Organism: Deinococcus deserti (strain DSM 17065 / CIP 109153 / LMG 22923 / VCD115)

Sub-pathway: CTP from cytidine
Step 1 of 3: Uridine kinase, gene udk (Deide_00390), UniProt C1CXN1, EC 2.7.1.48
  uridine + ATP = UMP + ADP + H(+) [RHEA:16825]
  cytidine + ATP = CMP + ADP + H(+) [RHEA:24674]
  Location: Cytoplasm
  Evidence for the pathway: by sequence model

Pathway: CTP biosynthesis via salvage pathway (pyrimidine metabolism) in Deinococcus deserti (strain DSM 17065 / CIP 109153 / LMG 22923 / VCD115).
